dnaj prot int

Organism: Plasmodium falciparum 3D7
Source: Malaria Parasite Metabolic Pathways (MPMP)

Roles in the map and the genes that fill them:
- PF3D7_1344200: PfHsp70-y
- PF3D7_0831700: PfHsp70-x
- PF3D7_0708800
- PF3D7_0818900: PfHsp70-1
- PF3D7_1134000: PfHsp70-3
- PF3D7_0201500: Plasmodium exported protein (hyp9), unknown function
- PF3D7_0201600
- PF3D7_0201700: DnaJ protein, putative
- PF3D7_0201800: knob associated heat shock protein 40
- PF3D7_0201900: erythrocyte membrane protein 3
- PF3D7_0917900: PfHsp70-2
- PF3D7_1124700: GrpE protein homolog, mitochondrial, putative
- PF3D7_1437200: ribonucleoside-diphosphate reductase large subunit, putative
- PF3D7_1443900: heat shock protein 90, putative
- PF3D7_0629200: DnaJ protein, putative
- PF3D7_1222300: endoplasmin, putative
- PF3D7_0708400: heat shock protein 90
- PF3D7_1118200
- PF3D7_1125400: mitochondrial import inner membrane translocase subunit TIM44, putative
- PF3D7_0409400: chaperone protein dnaj; heat shock protein 40
- PF3D7_0622200: tRNA-2-methylthio-n(6)-dimethylallyladenosine synthase
- PF3D7_1415800: ribosomal RNA small subunit methyltransferase a1
- PF3D7_1433500
- PF3D7_1438900: thioredoxin peroxidase 1
- PF3D7_0502800
- PF3D7_1345600: inner membrane complex protein
- PF3D7_1031400
- PF3D7_1123200: F-box protein FBXL2, putative
- PF3D7_1426700: phosphoenolpyruvate carboxylase
- PF3D7_0209600
- PF3D7_0403900: SET domain protein, putative
- PF3D7_0409900
- PF3D7_0410700
- PF3D7_0522100: conserved Plasmodium protein, unknown function
- PF3D7_0620700: DnaJ protein, putative
- PF3D7_0932100: protein MAM3, putative
- PF3D7_0919100: DnaJ protein, putative
- PF3D7_1002800: DnaJ protein, putative
- PF3D7_1406600: ATP-dependent Clp protease regulatory subunit Clpc, putative
- PF3D7_1356700: DnaJ protein, putative
- PF3D7_0729300: 60S ribosomal export protein NMD3, putative
- PF3D7_1005600: DnaJ protein, putative
- PF3D7_1108700: heat shock protein 40, type ii
- PF3D7_1136800: DnaJ protein, putative
- PF3D7_1428300: proliferation-associated protein 2g4, putative
- PF3D7_0213100: protein SIS1
- PF3D7_0409800: zinc finger protein, putative
- PF3D7_0619900
- PF3D7_0920100: chaperone, putative
- PF3D7_1216900: DNA-binding chaperone, putative
- PF3D7_1039100
- PF3D7_1039200
- PF3D7_1116800
- PF3D7_0601500
- PF3D7_1143200: DnaJ protein, putative
- PF3D7_1356100: conserved Plasmodium protein, unknown function
- PF3D7_0207500: serine repeat antigen 6
- PF3D7_0207600: serine repeat antigen 5
- PF3D7_0310400
- PF3D7_0919900: regulator of chromosome condensation, putative
- PF3D7_0929400: high molecular weight rhoptry protein 2
- PF3D7_1223100: cAMP-dependent protein kinase regulatory subunit
- PF3D7_1228600: merozoite surface protein 9
- PF3D7_1238600: sphingomyelin phosphodiesterase
- PF3D7_1307200: DnaJ protein, putative
- PF3D7_0823800: DnaJ protein, putative
- PF3D7_0724400: mitochondrial import inner membrane translocase subunit TIM14, putative
- PF3D7_0806500: DnaJ protein, putative
- PF3D7_0220400
- PF3D7_1322100: set domain-containing protein 2
- PF3D7_1016700: Plasmodium exported protein (PHISTc), unknown function
- PF3D7_1404800: conserved Plasmodium protein, unknown function
- PF3D7_1462400
- PF3D7_0220100: DnaJ protein, putative
- PF3D7_0502400: ring-stage membrane protein 1 merozoite surface protein 8
- PF3D7_1221900: conserved Plasmodium membrane protein, unknown function
- PF3D7_1413900: DnaJ protein, putative
- PF3D7_0108600: dnaj domain-containing protein, putative
- PF3D7_0523400: DnaJ protein, putative
- PF3D7_0731400
- PF3D7_0718400: ribosomal protein S8, mitochondrial, putative
- PF3D7_0114500: Plasmodium exported protein (hyp10), unknown function
- PF3D7_1201100: RESA-like protein with PHIST and DnaJ domains; MEC domain-containing protein
- PF3D7_1212700: eukaryotic translation initiation factor 3 subunit A, putative
- PF3D7_0830500: tryptophan/threonine-rich antigen sporozoite and liver stage tryptophan-rich protein, putative
- PF3D7_1149200: ring-infected erythrocyte surface antigen
- PF3D7_1149600: DnaJ protein, putative
- PF3D7_1436300
- PF3D7_0402100
- PF3D7_0424500: serine/threonine protein kinase, FIKK family
- PF3D7_1110700: actin-like protein, putative
- PF3D7_1110900
- PF3D7_1352900
- PF3D7_0830600: Plasmodium exported protein (PHISTc), unknown function
- PF3D7_1102700: early transcribed membrane protein 11.1
- PF3D7_1401100: DnaJ protein, putative
- PF3D7_1401400: early transcribed membrane protein 14.1
- PF3D7_0102200: ring-infected erythrocyte surface antigen
- PF3D7_0108500: elm2 domain-containing protein, putative
- PF3D7_0202500: early transcribed membrane protein 2
- PF3D7_0219700: gametocyte exported protein 20 Plasmodium exported protein (PHISTc), unknown function
- PF3D7_0816600: chaperone protein ClpB1
- PF3D7_1211400
- PF3D7_0801000: Plasmodium exported protein PHISTc
- PF3D7_1038800: RESA-like protein with PHIST and DnaJ domains? MEC domain-containing protein
- PF3D7_0105800: cyclin-dependent kinases regulatory subunit, putative
- PF3D7_0406500
- PF3D7_0606600
- PF3D7_1330300: DnaJ protein, putative
- PF3D7_0827900: protein disulfide isomerase
- PF3D7_1015600: heat shock protein 60
- PF3D7_1454500: iron-sulfur cluster assembly protein ISCU
